Pathway figure: Pre-existing Cell States Control Heterogeneity of Both EGFR and CXCR4 Signaling
Paper: Pre-existing Cell States Control Heterogeneity of Both EGFR and CXCR4 Signaling. Phillip C. Spinosa, et al. Cell Mol Bioeng. 2021 Feb;14(1):49-64. PMC7878609, F3
Text mining of the figure suggests these Homo sapiens genes: CXCR4, EGFR, EGF, CXCL12, PDK1

Caption: Computational modeling combines receptor-ligand interactions with kinase signaling to downstream effectors. (a) Ordinary differential equations describe trafficking of CXCR4 and EGFR. (b) We constructed the computational model according to known mechanisms of EGFR and CXCR4 signaling. Variation in just three pathway components, PI3K, Ras, and mTORC1, sets heterogeneous pre-existing states and confers distinct Akt and ERK responses in single cells. This variation is described by allowing three rate parameters to vary between cells. A full description of the differential equations, parameters, and initial conditions can be found in Supplementary Information.
